MNXR175304: arylamine N-methyltransferase

Reaction: S-adenosyl-L-homocysteine (MNXM1102167) + a methylated primary amine (MNXM737178) = S-adenosyl-L-methionine (MNXM1363767) + All-Amines (MNXM735857)
Not balanced or not checked.
Compounds:
- S-adenosyl-L-homocysteine (MNXM1102167; chebi:57856), C14H20N6O5S, charge 0, SMILES NC1=NC=NC2=C1N=CN2[C@@H]1O[C@H](CSCC[C@H]([NH3+])C(=O)[O-])[C@@H](O)[C@H]1O
- a methylated primary amine (MNXM737178; chebi:131823), CH5N*, charge 1, SMILES [*][NH2+]C
- S-adenosyl-L-methionine (MNXM1363767; chebi:59789), C15H23N6O5S, charge 1, SMILES C[S+](CC[C@H]([NH3+])C(=O)[O-])C[C@H]1O[C@@H](N2C=NC3=C2N=CN=C3N)[C@H](O)[C@@H]1O
- All-Amines (MNXM735857; seedM:cpd22346), N*4, charge 1, SMILES [*][N+]([*])([*])[*]
EC numbers: 2.1.1.49 (amine N-methyltransferase)

The same reaction in each source database:
- ModelSEED rxn19153 (arylamine N-methyltransferase; AMINE-N-METHYLTRANSFERASE-RXN.c; S-adenosyl-L-methionine:amine N-methyltransferase; amine N-methyltransferase; nicotine N-methyltransferase; tryptamine N-methyltransferase; tryptamine methyltransferase): S-Adenosyl-L-methionine + All-Amines = S-Adenosyl-homocysteine + Methylated amine
- ModelSEED rxn38040 (AMINE-N-METHYLTRANSFERASE-RXN.d; S-adenosyl-L-methionine:amine N-methyltransferase; amine N-methyltransferase; arylamine N-methyltransferase; nicotine N-methyltransferase; tryptamine N-methyltransferase; tryptamine methyltransferase): S-Adenosyl-L-methionine + All-Amines = S-Adenosyl-homocysteine + Methylated amine
- ModelSEED rxn38041 (AMINE-N-METHYLTRANSFERASE-RXN.n; S-adenosyl-L-methionine:amine N-methyltransferase; amine N-methyltransferase; arylamine N-methyltransferase; nicotine N-methyltransferase; tryptamine N-methyltransferase; tryptamine methyltransferase): S-Adenosyl-L-methionine + All-Amines = S-Adenosyl-homocysteine + Methylated amine
